Operon: blt to bltD operon
Species: Bacillus subtilis 168
Database: SubtiWiki

Genes in order:
1. blt (BSU_26590): spermidine-efflux transporter
2. bltD (BSU_26600): spermidine/ spermine acetyltransferase

Activated by: bltR, mta
Sigma factor: sigA
